ZNF34 protein (gene ZNF34, UniProt A8E4K3, BMDBP02415)

Organism: Bos taurus
Type: enzyme
General function: Involved in nucleic acid binding

Associated metabolites
Zinc